Organism: Rhodoferax ferrireducens DSM 15236
Source: RegPrecise 3
Regulator type: Transcription factor
Regulation mode: repressor
Size: 5 genes in 2 operons
Method: comparative genomics reconstruction; positions are relative to the first gene's start codon

Regulated operons:
- nrdD-Ajs_0086-nrdG. Sites: ACGCTACATTTAGTGG at -61 (score 5.2); ACACTACCTATAGTGT at -30 (score 5.9). Genes: nrdD (Rfer_0368): Ribonucleotide reductase of class III (anaerobic), large subunit (EC 1.17.4.2); Ajs_0086 (Rfer_0369): hypothetical protein; nrdG (Rfer_0370): Ribonucleotide reductase of class III (anaerobic), activating protein (EC 1.97.1.4).
- nrdA-nrdB. Sites: CCACTACCGGTAGTGG at -140 (score 5); CCCCTATATATAGTGT at -109 (score 5.3). Genes: nrdA (Rfer_3347): Ribonucleotide reductase of class Ia (aerobic), alpha subunit (EC 1.17.4.1); nrdB (Rfer_3348): Ribonucleotide reductase of class Ia (aerobic), beta subunit (EC 1.17.4.1).

Regulon: NrdR regulon
Biological process: Deoxyribonucleotide biosynthesis
Effector: Deoxyribonucleotides
Regulator family: NrdR
Regulog: NrdR - Comamonadaceae
